SDHB (succinate dehydrogenase complex, subunit B, iron sulfur (Ip))
Signalling relations curated in SPIKE. Organism: Homo sapiens.

- Interacts with: HLA-B (IP) [PMID 17353931]; IKBKE (Y2H) [PMID 17145710, 17353931]; MCC (Y2H) [PMID 17145710]; SDS [PMID 19688755]